# TMF1
Organism: Homo sapiens
Identifier: P82094
Protein name: TATA element modulatory factor

Regulation collected from pathway and interaction resources:
FER (Tyrosine-protein kinase Fer) acts on TMF1 [HPRD, Lit-BM-17, PhosphoPoint, SPIKE; PMID 9742951, 16713569]
FOXP3 (Forkhead box protein P3) regulates transcription of TMF1 [HTRIdb; PMID 20554955]
Binding partners, no direction known: AR [CancerCellMap, Cui2007, DIP, HPRD, Lit-BM-17, NetPath, SPIKE, Wang; PMID 10428808, 12165860]; GFI1B [HPRD, SPIKE; PMID 16713569]; RAB6A [HPRD, SPIKE; PMID 15128430, 16713569]

Intercellular roles and location: intracellular
NetPath pathways: Androgen receptor (AR)